Regulon: PerR regulon
Organism: Synechococcus elongatus PCC 7942
Source: RegPrecise 3
Regulator type: Transcription factor
Regulation mode: repressor
Size: 4 genes in 3 operons
Method: comparative genomics reconstruction; positions are relative to the first gene's start codon
Biological process: Peroxide stress response
Effector: Manganese ion, (Mn2+)
Regulator family: FUR
Regulator locus tag: Synpcc7942_1648
Regulog: PerR - Cyanobacteria

Regulated operons:
Operon perR
  Site: TAAGAATAAGTCTTA at -119 (score 5.1)
  perR (Synpcc7942_1648): Peroxide stress response transcriptional regulator, Fur family
Operon isiA-isiB
  Site: TGAGAATTATTGTAA at -43 (score 5.2)
  isiA (Synpcc7942_1542): Iron stress-induced chlorophyll-binding protein
  isiB (Synpcc7942_1541): Flavodoxin
Operon rub
  Site: TAAGACTTATTCTTA at -45 (score 5.2)
  rub (Synpcc7942_1649): Predicted rubrerythrin
